MNXR201518: reaction in the MetaNetX namespace

Reaction: L-homoarginine [side 1] + L-ornithine [side 2] = L-homoarginine [side 2] + L-ornithine [side 1]
Mass and charge balanced. Transport between compartments.

The same reaction in each source database:
- Rhea 70819: L-homoarginine(in) + L-ornithine(out) = L-homoarginine(out) + L-ornithine(in)
